maltokinase
Rhea reaction RHEA:31915

Enzyme classification: EC 2.7.1.175, maltokinase
Equation: D-maltose + ATP = alpha-maltose 1-phosphate + ADP + H(+)
Participants:
- D-maltose [maltose]: CHEBI:17306; formula C12H22O11, charge 0; SMILES OC[C@H]1O[C@H](O[C@H]2[C@H](O)[C@@H](O)C(O)O[C@@H]2CO)[C@H](O)[C@@H](O)[C@@H]1O
- ATP [ATP(4−)]: CHEBI:30616; formula C10H12N5O13P3, charge -4; SMILES Nc1ncnc2c1ncn2[C@@H]1O[C@H](COP(=O)([O-])OP(=O)([O-])OP(=O)([O-])[O-])[C@@H](O)[C@H]1O
- alpha-maltose 1-phosphate [maltose 1-phosphate(2−)]: CHEBI:63576; formula C12H21O14P, charge -2; SMILES O=P([O-])([O-])O[C@H]1O[C@H](CO)[C@@H](O[C@H]2O[C@H](CO)[C@@H](O)[C@H](O)[C@H]2O)[C@H](O)[C@H]1O
- ADP [ADP(3−)]: CHEBI:456216; formula C10H12N5O10P2, charge -3; SMILES Nc1ncnc2c1ncn2[C@@H]1O[C@H](COP(=O)([O-])OP(=O)([O-])[O-])[C@@H](O)[C@H]1O
- H(+) [hydron]: CHEBI:15378; formula H, charge 1; SMILES [H+]
Reaction SMILES (left to right): OC[C@H]1O[C@H](O[C@H]2[C@H](O)[C@@H](O)C(O)O[C@@H]2CO)[C@H](O)[C@@H](O)[C@@H]1O.NC1=NC=NC2=C1N=CN2[C@@H]1O[C@H](COP(=O)([O-])OP(=O)([O-])OP(=O)([O-])[O-])[C@@H](O)[C@H]1O>>O=P([O-])([O-])O[C@H]1O[C@H](CO)[C@@H](O[C@H]2O[C@H](CO)[C@@H](O)[C@H](O)[C@H]2O)[C@H](O)[C@H]1O.NC1=NC=NC2=C1N=CN2[C@@H]1O[C@H](COP(=O)([O-])OP(=O)([O-])[O-])[C@@H](O)[C@H]1O.[H+]
Status: approved, chemically balanced.
Cross-references: KEGG R09945; MetaCyc RXN-12960

Enzymes curated in Swiss-Prot (20 proteins, 20 organisms):
- Actinoplanes missouriensis: mak1, Maltokinase (Q7WUM3; experimental; PMID:8690081)
- Mycobacterium bovis (strain ATCC BAA-935 / AF2122/97): mak, Maltokinase (Q7U2S7; experimental; PMID:20507595)
- Mycobacterium avium (strain 104): mak, Maltokinase (A0QN14)
- Mycobacterium bovis (strain BCG / Pasteur 1173P2): mak, Maltokinase (A1KEU8)
- Mycobacterium bovis (strain BCG / Tokyo 172 / ATCC 35737 / TMC 1019): mak, Maltokinase (C1AJF3)
- Mycobacterium marinum (strain ATCC BAA-535 / M): mak, Maltokinase (B2HLP4)
- Mycobacterium sp. (strain JLS): mak, Maltokinase (A3Q7Y6)
- Mycobacterium sp. (strain KMS): mak, Maltokinase (A1UNJ0)
- Mycobacterium sp. (strain MCS): mak, Maltokinase (Q1B1L0)
- Mycobacterium tuberculosis (strain ATCC 25177 / H37Ra): mak, Maltokinase (A5TYK2)
- Mycobacterium tuberculosis (strain ATCC 25618 / H37Rv): mak, Maltokinase (O07177)
- Mycobacterium tuberculosis (strain CDC 1551 / Oshkosh): mak, Maltokinase (Q7DAF6)
- Mycobacterium tuberculosis (strain F11): mak, Maltokinase (A5WII2)
- Mycobacterium tuberculosis (strain KZN 1435 / MDR): mak, Maltokinase (C6DQZ2)
- Mycobacterium ulcerans (strain Agy99): mak, Maltokinase (A0PWI9)
- Mycolicibacterium gilvum (strain DSM 45189 / LMG 24558 / Spyr1) (Mycobacterium gilvum): mak, Maltokinase (E6TMM3)
- Mycolicibacterium gilvum (strain PYR-GCK) (Mycobacterium gilvum (strain PYR-GCK)): mak, Maltokinase (A4T432)
- Mycolicibacterium paratuberculosis (strain ATCC BAA-968 / K-10) (Mycobacterium paratuberculosis): mak, Maltokinase (Q73U39)
- Mycolicibacterium smegmatis (strain ATCC 700084 / mc(2)155) (Mycobacterium smegmatis): mak, Maltokinase (A0R6D9)
- Mycolicibacterium vanbaalenii (strain DSM 7251 / JCM 13017 / BCRC 16820 / KCTC 9966 / NRRL B-24157 / PYR-1) (Mycobacterium vanbaalenii): mak, Maltokinase (A1TH50)

Literature: PMID:25245657, PMID:25619172, PMID:20507595, PMID:8690081
